Candidate Homo sapiens genes, from OCR of the figure and alias matching: LOX, MYC, MYB

Caption: Biosynthetic pathway and signal transduction of JA
Paper: Effects of Jasmonic Acid on Stress Response and Quality Formation in Vegetable Crops and Their Underlying Molecular Mechanisms. Jiaqi Wu, et al. Plants (Basel). 2024 Jun;13(11). PMC11175075, F1
Pathway figure: Jasmonic Acid on Stress Response and Quality Formation in Vegetable Crops and Their Underlying Molecular Mechanisms
